Pathway figure: Programmed cell death: the battlefield between the host and alpha-herpesviruses and a potential avenue for cancer treatment
Paper: Programmed cell death: the battlefield between the host and alpha-herpesviruses and a potential avenue for cancer treatment. Chuankuo Zhao, et al. Oncotarget. 2018 Jul 17;9(55):30704-30719. PMC6078129, F2
Possible Homo sapiens genes, matched automatically to the figure's text: TLR2, FAS, BID, FADD, BAX, MLKL

Caption: Generally, viral infection can induce both intrinsic and extrinsic apoptotic pathways. Viruses such as HSV-1, HSV-2, and PRV initiate extrinsic signals through cell death ligands (e.g., FasL and TNF), causing caspases-8 activation, which then triggers caspase-3 and caspase-6. HSV-1, HSV-2, VZV, and BHV-1 directly trigger caspase-8; however, HSV-1, HSV-2, VZV, and BHV-1 target the BCL-2 protein, which initiates the mitochondrial pathway. BHV-1 affects the intrinsic pathway of apoptosis through stimulation of p53 and ROS. Once p53 is activated or intracellular ROS increases, mitochondria-dependent apoptosis can be activated. HSV-1 and -2 can inhibit apoptosis through inhibiting caspase-8 activity and RIP1 binding to RIP3. Then, RIP3 activates the downstream factor MLKL, leading to necroptosis.
